Organisms with evidence: Arabidopsis thaliana, Limnanthes douglasii, Pisum sativum, Ricinus communis, Triticum aestivum, Vigna radiata
Source: PlantCyc 17.0

Steps:
1. glycerone phosphate + NAD(P)H + H+ => sn-glycerol 3-phosphate + NAD(P)+ (EC 1.1.1.94)
   enzyme: glycerol-3-phosphate dehydrogenase (NAD(P)+) [Arabidopsis thaliana], encoded by GPDHp (AT5G40610); located in chloroplast. Note: GPDHp is one of the plastidic glycerol-3-phosphate dehydrogenases found in Arabidopsis thaliana. Its enzyme activity was confirmed through complementation of the gpsA mutant from E.coli and from in vitro enzymatic analyses. The N-terminal 55 amino acids of this protein were sufficient to direct a GFP fusion protein to the chloroplasts in mesophyll protoplasts.
2. an acyl-[acyl-carrier protein] + sn-glycerol 3-phosphate => a 2-lysophosphatidate + ACP (EC 2.3.1.15)
   no enzyme is linked to this step in the database
3. a 2-lysophosphatidate + an acyl-[acyl-carrier protein] => a phosphatidate + ACP (EC 2.3.1.51)
   enzyme: lysophosphatidate acyltransferase [Arabidopsis thaliana], encoded by ATS2 (AT4G30580)
4. CTP + a phosphatidate + H+ => a CDP-diacylglycerol + pyrophosphate (EC 2.7.7.41)
   enzyme: CDP-diacylglycerol synthase [Vigna radiata], gene not recorded. Note: CDP-diacylglycerol synthase (CDS) activity is largely located in the microsomal fraction of mung bean cells. Some activity is also found in the inner membrane of mitochondria. No further enzyme property information is available.
   enzyme: CDP-diacylglycerol synthase [Arabidopsis thaliana], encoded by CDS1 (AT1G62430); evidence: PMID 9085581. Note: A cDNA was cloned for the Arabidopsis CDP-diacylglycerol synthase (CDS). The CDS protein sequence does not contain any organelle targeting signal. The enzyme activity encoded by this clone was demonstrated by herterologous expression in E. coli. No further enzyme property information is available.
   enzyme: phosphatidate cytidylyltransferase [Arabidopsis thaliana], encoded by CDS3 (AT4G26770), CDS2 (AT4G22340)
   enzyme: phosphatidate cytidylyltransferase [Arabidopsis thaliana], encoded by CDS5 (AT3G60620), CDS4 (AT2G45150); located in plastid membrane, plastid

Genes (7): GPDHp, ATS2, CDS1, CDS3, CDS5, CDS4, CDS2

The pathway described above is: CDP-diacylglycerol biosynthesis II

Identifier: PWY0-1319
Pathway class: CDP-diacylglycerol Biosynthesis
Part of: phosphatidylglycerol biosynthesis I; superpathway of phospholipid biosynthesis II (plants)
References: PMID 16774646

Summary:
This pathway occurs in the plastid. It supplies CDP-diacylglycerol for phosphatidylglycerol biosynthesis. Plastid envelop and thylakoid membranes are predominated by glycolipids. Phosphatidylglycerol is the the only phospholipid found in chloroplast thylakoids, and is critical for the structural and functional integrity of the thylakoid membranes. Note that this pathway is different from CDP-diacylglycerol biosynthesis I. For the two acyl transfer reactions, the acyl donors are acyl-ACP, not acyl-CoA. In this pathway, phosphatidylglycerol is assembled de novo from the newly synthesized fatty acids (acyl-ACPs) within the plastid. It is also referred as the prokaryotic pathway. In Arabidopsis, this pathway accounts for about 85% of phosphatidylglycerol in the plastid.
